Aroclors (part 3 of 3)
Gadus morhua, Comparative Toxicogenomics Database, MeSH D001140

- [Aroclors co-treated with Hydrocarbons, Chlorinated co-treated with Hexachlorocyclohexane co-treated with Toxaphene co-treated with Chlordan] results in increased expression of R3HCC1L mRNA (PMID 37528559)
- [Aroclors co-treated with Hydrocarbons, Chlorinated co-treated with Hexachlorocyclohexane co-treated with Toxaphene co-treated with Chlordan] results in decreased expression of RAD9A mRNA (PMID 37528559)
- [Aroclors co-treated with Hydrocarbons, Chlorinated co-treated with Hexachlorocyclohexane co-treated with Toxaphene co-treated with Chlordan] results in increased expression of RANBP1 mRNA (PMID 37528559)
- [Aroclors co-treated with Hydrocarbons, Chlorinated co-treated with Hexachlorocyclohexane co-treated with Toxaphene co-treated with Chlordan] results in decreased expression of RBM18 mRNA (PMID 37528559)
- [Aroclors co-treated with Hydrocarbons, Chlorinated co-treated with Hexachlorocyclohexane co-treated with Toxaphene co-treated with Chlordan] results in decreased expression of RBM25B mRNA (PMID 37528559)
- [Aroclors co-treated with Hydrocarbons, Chlorinated co-treated with Hexachlorocyclohexane co-treated with Toxaphene co-treated with Chlordan] results in increased expression of RBM28 mRNA (PMID 37528559)
- [Aroclors co-treated with Hydrocarbons, Chlorinated co-treated with Hexachlorocyclohexane co-treated with Toxaphene co-treated with Chlordan] results in decreased expression of RBM5 mRNA (PMID 37528559)
- [Aroclors co-treated with Hydrocarbons, Chlorinated co-treated with Hexachlorocyclohexane co-treated with Toxaphene co-treated with Chlordan] results in decreased expression of RCOR1 mRNA (PMID 37528559)
- [Aroclors co-treated with Hydrocarbons, Chlorinated co-treated with Hexachlorocyclohexane co-treated with Toxaphene co-treated with Chlordan] results in increased expression of RIOX1 mRNA (PMID 37528559)
- [Aroclors co-treated with Hydrocarbons, Chlorinated co-treated with Hexachlorocyclohexane co-treated with Toxaphene co-treated with Chlordan] results in increased expression of RMC1 mRNA (PMID 37528559)
- [Aroclors co-treated with Hydrocarbons, Chlorinated co-treated with Hexachlorocyclohexane co-treated with Toxaphene co-treated with Chlordan] results in increased expression of RPA1 mRNA (PMID 37528559)
- [Aroclors co-treated with Hydrocarbons, Chlorinated co-treated with Hexachlorocyclohexane co-treated with Toxaphene co-treated with Chlordan] results in increased expression of RPN1 mRNA (PMID 37528559)
- [Aroclors co-treated with Hydrocarbons, Chlorinated co-treated with Hexachlorocyclohexane co-treated with Toxaphene co-treated with Chlordan] results in increased expression of RPN2 mRNA (PMID 37528559)
- [Aroclors co-treated with Hydrocarbons, Chlorinated co-treated with Hexachlorocyclohexane co-treated with Toxaphene co-treated with Chlordan] results in increased expression of RRAGCB mRNA (PMID 37528559)
- [Aroclors co-treated with Hydrocarbons, Chlorinated co-treated with Hexachlorocyclohexane co-treated with Toxaphene co-treated with Chlordan] results in increased expression of RRP12 mRNA (PMID 37528559)
- [Aroclors co-treated with Hydrocarbons, Chlorinated co-treated with Hexachlorocyclohexane co-treated with Toxaphene co-treated with Chlordan] results in increased expression of RRP1B mRNA (PMID 37528559)
- [Aroclors co-treated with Hydrocarbons, Chlorinated co-treated with Hexachlorocyclohexane co-treated with Toxaphene co-treated with Chlordan] results in increased expression of RSL1D1 mRNA (PMID 37528559)
- [Aroclors co-treated with Hydrocarbons, Chlorinated co-treated with Hexachlorocyclohexane co-treated with Toxaphene co-treated with Chlordan] results in decreased expression of RSRC2 mRNA (PMID 37528559)
- [Aroclors co-treated with Hydrocarbons, Chlorinated co-treated with Hexachlorocyclohexane co-treated with Toxaphene co-treated with Chlordan] results in decreased expression of SAFB mRNA (PMID 37528559)
- [Aroclors co-treated with Hydrocarbons, Chlorinated co-treated with Hexachlorocyclohexane co-treated with Toxaphene co-treated with Chlordan] results in increased expression of SAMM50L mRNA (PMID 37528559)
- [Aroclors co-treated with Hydrocarbons, Chlorinated co-treated with Hexachlorocyclohexane co-treated with Toxaphene co-treated with Chlordan] results in increased expression of SARS1 mRNA (PMID 37528559)
- [Aroclors co-treated with Hydrocarbons, Chlorinated co-treated with Hexachlorocyclohexane co-treated with Toxaphene co-treated with Chlordan] results in increased expression of SART3 mRNA (PMID 37528559)
- [Aroclors co-treated with Hydrocarbons, Chlorinated co-treated with Hexachlorocyclohexane co-treated with Toxaphene co-treated with Chlordan] results in increased expression of SCARB1 mRNA (PMID 37528559)
- [Aroclors co-treated with Hydrocarbons, Chlorinated co-treated with Hexachlorocyclohexane co-treated with Toxaphene co-treated with Chlordan] results in increased expression of SEL1L mRNA (PMID 37528559)
- [Aroclors co-treated with Hydrocarbons, Chlorinated co-treated with Hexachlorocyclohexane co-treated with Toxaphene co-treated with Chlordan] results in increased expression of SELENOI mRNA (PMID 37528559)
- [Aroclors co-treated with Hydrocarbons, Chlorinated co-treated with Hexachlorocyclohexane co-treated with Toxaphene co-treated with Chlordan] results in increased expression of SELENOO1 mRNA (PMID 37528559)
- [Aroclors co-treated with Hydrocarbons, Chlorinated co-treated with Hexachlorocyclohexane co-treated with Toxaphene co-treated with Chlordan] results in decreased expression of SF1 mRNA (PMID 37528559)
- [Aroclors co-treated with Hydrocarbons, Chlorinated co-treated with Hexachlorocyclohexane co-treated with Toxaphene co-treated with Chlordan] results in increased expression of SF3A2 mRNA (PMID 37528559)
- [Aroclors co-treated with Hydrocarbons, Chlorinated co-treated with Hexachlorocyclohexane co-treated with Toxaphene co-treated with Chlordan] results in decreased expression of SF3B1 mRNA (PMID 37528559)
- [Aroclors co-treated with Hydrocarbons, Chlorinated co-treated with Hexachlorocyclohexane co-treated with Toxaphene co-treated with Chlordan] results in increased expression of SF3B3 mRNA (PMID 37528559)
- [Aroclors co-treated with Hydrocarbons, Chlorinated co-treated with Hexachlorocyclohexane co-treated with Toxaphene co-treated with Chlordan] results in decreased expression of SFSWAP mRNA (PMID 37528559)
- [Aroclors co-treated with Hydrocarbons, Chlorinated co-treated with Hexachlorocyclohexane co-treated with Toxaphene co-treated with Chlordan] results in decreased expression of SGSM3 mRNA (PMID 37528559)
- [Aroclors co-treated with Hydrocarbons, Chlorinated co-treated with Hexachlorocyclohexane co-treated with Toxaphene co-treated with Chlordan] results in decreased expression of SH3PXD2B mRNA (PMID 37528559)
- [Aroclors co-treated with Hydrocarbons, Chlorinated co-treated with Hexachlorocyclohexane co-treated with Toxaphene co-treated with Chlordan] results in decreased expression of SLC12A3 mRNA (PMID 37528559)
- [Aroclors co-treated with Hydrocarbons, Chlorinated co-treated with Hexachlorocyclohexane co-treated with Toxaphene co-treated with Chlordan] results in decreased expression of SLC1A1 mRNA (PMID 37528559)
- [Aroclors co-treated with Hydrocarbons, Chlorinated co-treated with Hexachlorocyclohexane co-treated with Toxaphene co-treated with Chlordan] results in decreased expression of SLC2A11L mRNA (PMID 37528559)
- [Aroclors co-treated with Hydrocarbons, Chlorinated co-treated with Hexachlorocyclohexane co-treated with Toxaphene co-treated with Chlordan] results in decreased expression of SLC2A9L1 mRNA (PMID 37528559)
- [Aroclors co-treated with Hydrocarbons, Chlorinated co-treated with Hexachlorocyclohexane co-treated with Toxaphene co-treated with Chlordan] results in increased expression of SLC33A1 mRNA (PMID 37528559)
- [Aroclors co-treated with Hydrocarbons, Chlorinated co-treated with Hexachlorocyclohexane co-treated with Toxaphene co-treated with Chlordan] results in increased expression of SLC37A2 mRNA (PMID 37528559)
- [Aroclors co-treated with Hydrocarbons, Chlorinated co-treated with Hexachlorocyclohexane co-treated with Toxaphene co-treated with Chlordan] results in increased expression of SLC49A4 mRNA (PMID 37528559)
- [Aroclors co-treated with Hydrocarbons, Chlorinated co-treated with Hexachlorocyclohexane co-treated with Toxaphene co-treated with Chlordan] results in decreased expression of SLC6A14 mRNA (PMID 37528559)
- [Aroclors co-treated with Hydrocarbons, Chlorinated co-treated with Hexachlorocyclohexane co-treated with Toxaphene co-treated with Chlordan] results in decreased expression of SLCO2A1 mRNA (PMID 37528559)
- [Aroclors co-treated with Hydrocarbons, Chlorinated co-treated with Hexachlorocyclohexane co-treated with Toxaphene co-treated with Chlordan] results in increased expression of SMC3 mRNA (PMID 37528559)
- [Aroclors co-treated with Hydrocarbons, Chlorinated co-treated with Hexachlorocyclohexane co-treated with Toxaphene co-treated with Chlordan] results in increased expression of SNRNP200 mRNA (PMID 37528559)
- [Aroclors co-treated with Hydrocarbons, Chlorinated co-treated with Hexachlorocyclohexane co-treated with Toxaphene co-treated with Chlordan] results in increased expression of SNW1 mRNA (PMID 37528559)
- [Aroclors co-treated with Hydrocarbons, Chlorinated co-treated with Hexachlorocyclohexane co-treated with Toxaphene co-treated with Chlordan] results in decreased expression of SNX14 mRNA (PMID 37528559)
- [Aroclors co-treated with Hydrocarbons, Chlorinated co-treated with Hexachlorocyclohexane co-treated with Toxaphene co-treated with Chlordan] results in increased expression of SNX27A mRNA (PMID 37528559)
- [Aroclors co-treated with Hydrocarbons, Chlorinated co-treated with Hexachlorocyclohexane co-treated with Toxaphene co-treated with Chlordan] results in increased expression of SQLEA mRNA (PMID 37528559)
- [Aroclors co-treated with Hydrocarbons, Chlorinated co-treated with Hexachlorocyclohexane co-treated with Toxaphene co-treated with Chlordan] results in increased expression of SRP68 mRNA (PMID 37528559)
- [Aroclors co-treated with Hydrocarbons, Chlorinated co-treated with Hexachlorocyclohexane co-treated with Toxaphene co-treated with Chlordan] results in decreased expression of SRRD mRNA (PMID 37528559)
- [Aroclors co-treated with Hydrocarbons, Chlorinated co-treated with Hexachlorocyclohexane co-treated with Toxaphene co-treated with Chlordan] results in decreased expression of SRRT mRNA (PMID 37528559)
- [Aroclors co-treated with Hydrocarbons, Chlorinated co-treated with Hexachlorocyclohexane co-treated with Toxaphene co-treated with Chlordan] results in decreased expression of SRSF11 mRNA (PMID 37528559)
- [Aroclors co-treated with Hydrocarbons, Chlorinated co-treated with Hexachlorocyclohexane co-treated with Toxaphene co-treated with Chlordan] results in increased expression of SSB mRNA (PMID 37528559)
- [Aroclors co-treated with Hydrocarbons, Chlorinated co-treated with Hexachlorocyclohexane co-treated with Toxaphene co-treated with Chlordan] results in increased expression of STARD3 mRNA (PMID 37528559)
- [Aroclors co-treated with Hydrocarbons, Chlorinated co-treated with Hexachlorocyclohexane co-treated with Toxaphene co-treated with Chlordan] results in increased expression of STIP1 mRNA (PMID 37528559)
- [Aroclors co-treated with Hydrocarbons, Chlorinated co-treated with Hexachlorocyclohexane co-treated with Toxaphene co-treated with Chlordan] results in decreased expression of STS mRNA (PMID 37528559)
- [Aroclors co-treated with Hydrocarbons, Chlorinated co-treated with Hexachlorocyclohexane co-treated with Toxaphene co-treated with Chlordan] results in decreased expression of SULT3ST1 mRNA (PMID 37528559)
- [Aroclors co-treated with Hydrocarbons, Chlorinated co-treated with Hexachlorocyclohexane co-treated with Toxaphene co-treated with Chlordan] results in increased expression of SUPV3L1 mRNA (PMID 37528559)
- [Aroclors co-treated with Hydrocarbons, Chlorinated co-treated with Hexachlorocyclohexane co-treated with Toxaphene co-treated with Chlordan] results in increased expression of SYMPK mRNA (PMID 37528559)
- [Aroclors co-treated with Hydrocarbons, Chlorinated co-treated with Hexachlorocyclohexane co-treated with Toxaphene co-treated with Chlordan] results in increased expression of SYNCRIP mRNA (PMID 37528559)
- [Aroclors co-treated with Hydrocarbons, Chlorinated co-treated with Hexachlorocyclohexane co-treated with Toxaphene co-treated with Chlordan] results in decreased expression of SYTL4 mRNA (PMID 37528559)
- [Aroclors co-treated with Hydrocarbons, Chlorinated co-treated with Hexachlorocyclohexane co-treated with Toxaphene co-treated with Chlordan] results in decreased expression of TADA2A mRNA (PMID 37528559)
- [Aroclors co-treated with Hydrocarbons, Chlorinated co-treated with Hexachlorocyclohexane co-treated with Toxaphene co-treated with Chlordan] results in decreased expression of TAF6L mRNA (PMID 37528559)
- [Aroclors co-treated with Hydrocarbons, Chlorinated co-treated with Hexachlorocyclohexane co-treated with Toxaphene co-treated with Chlordan] results in increased expression of TARS1 mRNA (PMID 37528559)
- [Aroclors co-treated with Hydrocarbons, Chlorinated co-treated with Hexachlorocyclohexane co-treated with Toxaphene co-treated with Chlordan] results in decreased expression of TBCK mRNA (PMID 37528559)
- [Aroclors co-treated with Hydrocarbons, Chlorinated co-treated with Hexachlorocyclohexane co-treated with Toxaphene co-treated with Chlordan] results in increased expression of TBL3 mRNA (PMID 37528559)
- [Aroclors co-treated with Hydrocarbons, Chlorinated co-treated with Hexachlorocyclohexane co-treated with Toxaphene co-treated with Chlordan] results in decreased expression of TDH mRNA (PMID 37528559)
- [Aroclors co-treated with Hydrocarbons, Chlorinated co-treated with Hexachlorocyclohexane co-treated with Toxaphene co-treated with Chlordan] results in increased expression of TFAM mRNA (PMID 37528559)
- [Aroclors co-treated with Hydrocarbons, Chlorinated co-treated with Hexachlorocyclohexane co-treated with Toxaphene co-treated with Chlordan] results in increased expression of TFEB mRNA (PMID 37528559)
- [Aroclors co-treated with Hydrocarbons, Chlorinated co-treated with Hexachlorocyclohexane co-treated with Toxaphene co-treated with Chlordan] results in decreased expression of TGM8 mRNA (PMID 37528559)
- [Aroclors co-treated with Hydrocarbons, Chlorinated co-treated with Hexachlorocyclohexane co-treated with Toxaphene co-treated with Chlordan] results in decreased expression of THA1 mRNA (PMID 37528559)
- [Aroclors co-treated with Hydrocarbons, Chlorinated co-treated with Hexachlorocyclohexane co-treated with Toxaphene co-treated with Chlordan] results in increased expression of THUMPD1 mRNA (PMID 37528559)
- [Aroclors co-treated with Hydrocarbons, Chlorinated co-treated with Hexachlorocyclohexane co-treated with Toxaphene co-treated with Chlordan] results in decreased expression of TK2 mRNA (PMID 37528559)
- [Aroclors co-treated with Hydrocarbons, Chlorinated co-treated with Hexachlorocyclohexane co-treated with Toxaphene co-treated with Chlordan] results in decreased expression of TM2D1 mRNA (PMID 37528559)
- [Aroclors co-treated with Hydrocarbons, Chlorinated co-treated with Hexachlorocyclohexane co-treated with Toxaphene co-treated with Chlordan] results in increased expression of TMED10 mRNA (PMID 37528559)
- [Aroclors co-treated with Hydrocarbons, Chlorinated co-treated with Hexachlorocyclohexane co-treated with Toxaphene co-treated with Chlordan] results in increased expression of TMEM19 mRNA (PMID 37528559)
- [Aroclors co-treated with Hydrocarbons, Chlorinated co-treated with Hexachlorocyclohexane co-treated with Toxaphene co-treated with Chlordan] results in decreased expression of TMEM269 mRNA (PMID 37528559)
- [Aroclors co-treated with Hydrocarbons, Chlorinated co-treated with Hexachlorocyclohexane co-treated with Toxaphene co-treated with Chlordan] results in increased expression of TMEM39A mRNA (PMID 37528559)
- [Aroclors co-treated with Hydrocarbons, Chlorinated co-treated with Hexachlorocyclohexane co-treated with Toxaphene co-treated with Chlordan] results in increased expression of TMEM62 mRNA (PMID 37528559)
- [Aroclors co-treated with Hydrocarbons, Chlorinated co-treated with Hexachlorocyclohexane co-treated with Toxaphene co-treated with Chlordan] results in increased expression of TMEM87B mRNA (PMID 37528559)
- [Aroclors co-treated with Hydrocarbons, Chlorinated co-treated with Hexachlorocyclohexane co-treated with Toxaphene co-treated with Chlordan] results in increased expression of TOMM22 mRNA (PMID 37528559)
- [Aroclors co-treated with Hydrocarbons, Chlorinated co-treated with Hexachlorocyclohexane co-treated with Toxaphene co-treated with Chlordan] results in increased expression of TRIP4 mRNA (PMID 37528559)
- [Aroclors co-treated with Hydrocarbons, Chlorinated co-treated with Hexachlorocyclohexane co-treated with Toxaphene co-treated with Chlordan] results in increased expression of TRMT2A mRNA (PMID 37528559)
- [Aroclors co-treated with Hydrocarbons, Chlorinated co-treated with Hexachlorocyclohexane co-treated with Toxaphene co-treated with Chlordan] results in increased expression of TSPAN36 mRNA (PMID 37528559)
- [Aroclors co-treated with Hydrocarbons, Chlorinated co-treated with Hexachlorocyclohexane co-treated with Toxaphene co-treated with Chlordan] results in decreased expression of TTC17 mRNA (PMID 37528559)
- [Aroclors co-treated with Hydrocarbons, Chlorinated co-treated with Hexachlorocyclohexane co-treated with Toxaphene co-treated with Chlordan] results in increased expression of TTC27 mRNA (PMID 37528559)
- [Aroclors co-treated with Hydrocarbons, Chlorinated co-treated with Hexachlorocyclohexane co-treated with Toxaphene co-treated with Chlordan] results in increased expression of TUBB5 mRNA (PMID 37528559)
- [Aroclors co-treated with Hydrocarbons, Chlorinated co-treated with Hexachlorocyclohexane co-treated with Toxaphene co-treated with Chlordan] results in decreased expression of TXNDC5 mRNA (PMID 37528559)
- [Aroclors co-treated with Hydrocarbons, Chlorinated co-treated with Hexachlorocyclohexane co-treated with Toxaphene co-treated with Chlordan] results in decreased expression of U2SURP mRNA (PMID 37528559)
- [Aroclors co-treated with Hydrocarbons, Chlorinated co-treated with Hexachlorocyclohexane co-treated with Toxaphene co-treated with Chlordan] results in decreased expression of UBAP2A mRNA (PMID 37528559)
- [Aroclors co-treated with Hydrocarbons, Chlorinated co-treated with Hexachlorocyclohexane co-treated with Toxaphene co-treated with Chlordan] results in increased expression of UBE2G1B mRNA (PMID 37528559)
- [Aroclors co-treated with Hydrocarbons, Chlorinated co-treated with Hexachlorocyclohexane co-treated with Toxaphene co-treated with Chlordan] results in increased expression of UGGT1 mRNA (PMID 37528559)
- [Aroclors co-treated with Hydrocarbons, Chlorinated co-treated with Hexachlorocyclohexane co-treated with Toxaphene co-treated with Chlordan] results in decreased expression of UGL mRNA (PMID 37528559)
- [Aroclors co-treated with Hydrocarbons, Chlorinated co-treated with Hexachlorocyclohexane co-treated with Toxaphene co-treated with Chlordan] results in increased expression of UNC93B1 mRNA (PMID 37528559)
- [Aroclors co-treated with Hydrocarbons, Chlorinated co-treated with Hexachlorocyclohexane co-treated with Toxaphene co-treated with Chlordan] results in increased expression of USP10 mRNA (PMID 37528559)
- [Aroclors co-treated with Hydrocarbons, Chlorinated co-treated with Hexachlorocyclohexane co-treated with Toxaphene co-treated with Chlordan] results in increased expression of USP14 mRNA (PMID 37528559)
- [Aroclors co-treated with Hydrocarbons, Chlorinated co-treated with Hexachlorocyclohexane co-treated with Toxaphene co-treated with Chlordan] results in increased expression of UTP15 mRNA (PMID 37528559)
- [Aroclors co-treated with Hydrocarbons, Chlorinated co-treated with Hexachlorocyclohexane co-treated with Toxaphene co-treated with Chlordan] results in increased expression of UTP4 mRNA (PMID 37528559)
- [Aroclors co-treated with Hydrocarbons, Chlorinated co-treated with Hexachlorocyclohexane co-treated with Toxaphene co-treated with Chlordan] results in increased expression of UTP6 mRNA (PMID 37528559)
- [Aroclors co-treated with Hydrocarbons, Chlorinated co-treated with Hexachlorocyclohexane co-treated with Toxaphene co-treated with Chlordan] results in increased expression of VARS1 mRNA (PMID 37528559)
- [Aroclors co-treated with Hydrocarbons, Chlorinated co-treated with Hexachlorocyclohexane co-treated with Toxaphene co-treated with Chlordan] results in increased expression of VAT1 mRNA (PMID 37528559)
- [Aroclors co-treated with Hydrocarbons, Chlorinated co-treated with Hexachlorocyclohexane co-treated with Toxaphene co-treated with Chlordan] results in increased expression of VDAC1 mRNA (PMID 37528559)
- [Aroclors co-treated with Hydrocarbons, Chlorinated co-treated with Hexachlorocyclohexane co-treated with Toxaphene co-treated with Chlordan] results in increased expression of VMP1 mRNA (PMID 37528559)
- [Aroclors co-treated with Hydrocarbons, Chlorinated co-treated with Hexachlorocyclohexane co-treated with Toxaphene co-treated with Chlordan] results in increased expression of VPS18 mRNA (PMID 37528559)
- [Aroclors co-treated with Hydrocarbons, Chlorinated co-treated with Hexachlorocyclohexane co-treated with Toxaphene co-treated with Chlordan] results in increased expression of VPS26A mRNA (PMID 37528559)
- [Aroclors co-treated with Hydrocarbons, Chlorinated co-treated with Hexachlorocyclohexane co-treated with Toxaphene co-treated with Chlordan] results in increased expression of VPS35 mRNA (PMID 37528559)
- [Aroclors co-treated with Hydrocarbons, Chlorinated co-treated with Hexachlorocyclohexane co-treated with Toxaphene co-treated with Chlordan] results in increased expression of VPS50 mRNA (PMID 37528559)
- [Aroclors co-treated with Hydrocarbons, Chlorinated co-treated with Hexachlorocyclohexane co-treated with Toxaphene co-treated with Chlordan] results in increased expression of WARS1 mRNA (PMID 37528559)
- [Aroclors co-treated with Hydrocarbons, Chlorinated co-treated with Hexachlorocyclohexane co-treated with Toxaphene co-treated with Chlordan] results in decreased expression of WASHC2C mRNA (PMID 37528559)
- [Aroclors co-treated with Hydrocarbons, Chlorinated co-treated with Hexachlorocyclohexane co-treated with Toxaphene co-treated with Chlordan] results in decreased expression of WDR25 mRNA (PMID 37528559)
- [Aroclors co-treated with Hydrocarbons, Chlorinated co-treated with Hexachlorocyclohexane co-treated with Toxaphene co-treated with Chlordan] results in increased expression of WDR3 mRNA (PMID 37528559)
- [Aroclors co-treated with Hydrocarbons, Chlorinated co-treated with Hexachlorocyclohexane co-treated with Toxaphene co-treated with Chlordan] results in increased expression of WDR43 mRNA (PMID 37528559)
- [Aroclors co-treated with Hydrocarbons, Chlorinated co-treated with Hexachlorocyclohexane co-treated with Toxaphene co-treated with Chlordan] results in increased expression of WDR46 mRNA (PMID 37528559)
- [Aroclors co-treated with Hydrocarbons, Chlorinated co-treated with Hexachlorocyclohexane co-treated with Toxaphene co-treated with Chlordan] results in decreased expression of WDR59 mRNA (PMID 37528559)
- [Aroclors co-treated with Hydrocarbons, Chlorinated co-treated with Hexachlorocyclohexane co-treated with Toxaphene co-treated with Chlordan] results in increased expression of WDR77 mRNA (PMID 37528559)
- [Aroclors co-treated with Hydrocarbons, Chlorinated co-treated with Hexachlorocyclohexane co-treated with Toxaphene co-treated with Chlordan] results in increased expression of XAB2 mRNA (PMID 37528559)
- [Aroclors co-treated with Hydrocarbons, Chlorinated co-treated with Hexachlorocyclohexane co-treated with Toxaphene co-treated with Chlordan] results in increased expression of XPOT mRNA (PMID 37528559)
- [Aroclors co-treated with Hydrocarbons, Chlorinated co-treated with Hexachlorocyclohexane co-treated with Toxaphene co-treated with Chlordan] results in increased expression of ZCCHC4 mRNA (PMID 37528559)
- [Aroclors co-treated with Hydrocarbons, Chlorinated co-treated with Hexachlorocyclohexane co-treated with Toxaphene co-treated with Chlordan] results in increased expression of ZMPSTE24 mRNA (PMID 37528559)
- [Aroclors co-treated with Hydrocarbons, Chlorinated co-treated with Hexachlorocyclohexane co-treated with Toxaphene co-treated with Chlordan] results in decreased expression of ZMYND8 mRNA (PMID 37528559)
- [Aroclors co-treated with Hydrocarbons, Chlorinated co-treated with Hexachlorocyclohexane co-treated with Toxaphene co-treated with Chlordan] results in decreased expression of ZNF276 mRNA (PMID 37528559)
- [Aroclors co-treated with Hydrocarbons, Chlorinated co-treated with Hexachlorocyclohexane co-treated with Toxaphene co-treated with Chlordan] results in decreased expression of ZNF341 mRNA (PMID 37528559)
- [Aroclors co-treated with Hydrocarbons, Chlorinated co-treated with Hexachlorocyclohexane co-treated with Toxaphene co-treated with Chlordan] results in increased expression of ZW10 mRNA (PMID 37528559)
